Pathway: chorismate biosynthesis
Organism: Burkholderia lata (strain ATCC 17760 / DSM 23089 / LMG 22485 / NCIMB 9086 / R18194 / 383)

Class: Metabolic intermediate biosynthesis

Sub-pathway: chorismate from D-erythrose 4-phosphate and phosphoenolpyruvate
Step 2 of 7: 3-dehydroquinate synthase, gene aroB (Bcep18194_A3490), UniProt Q39KC4, EC 4.2.3.4
  7-phospho-2-dehydro-3-deoxy-D-arabino-heptonate = 3-dehydroquinate + phosphate [RHEA:21968]
  Cofactors: Co(2+), Zn(2+), NAD(+)
  Location: Cytoplasm
  Function: Catalyzes the conversion of 3-deoxy-D-arabino-heptulosonate 7-phosphate (DAHP) to dehydroquinate (DHQ).
  Evidence for the pathway: by sequence model
Step 5 of 7: Shikimate kinase, gene aroK (Bcep18194_A3489), UniProt Q39KC5, EC 2.7.1.71
  shikimate + ATP = 3-phosphoshikimate + ADP + H(+) [RHEA:13121]
  Cofactors: Mg(2+)
  Location: Cytoplasm
  Evidence for the pathway: by sequence model
Step 6 of 7: 3-phosphoshikimate 1-carboxyvinyltransferase, gene aroA (Bcep18194_A4158), UniProt Q39IG1, EC 2.5.1.19
  3-phosphoshikimate + phosphoenolpyruvate => 5-O-(1-carboxyvinyl)-3-phosphoshikimate + phosphate [RHEA:21256]
  Location: Cytoplasm
  Evidence for the pathway: by sequence model
Step 7 of 7: Chorismate synthase, gene aroC (Bcep18194_A4605), UniProt Q39H65, EC 4.2.3.5
  5-O-(1-carboxyvinyl)-3-phosphoshikimate = chorismate + phosphate [RHEA:21020]
  Cofactors: FMNH2
  Evidence for the pathway: by sequence model
